Causal activity model. Organism: Mus musculus.

1. double-stranded DNA binding, enabled by Aim2 [direct assay: PMID 23567559]
   occurs in: cytoplasm [PMID 19158679]
   part of: AIM2 inflammasome complex assembly [PMID 23567559]
   directly positively regulates (+) step 2 (Aim2 pattern recognition receptor activity)

2. pattern recognition receptor activity, enabled by Aim2 [direct assay: PMID 23567559]
   occurs in: cytoplasm [PMID 19158679]
   part of: AIM2 inflammasome complex assembly [PMID 23567559]
   directly positively regulates (+) step 3 (Aim2 signaling adaptor activity)

3. signaling adaptor activity, enabled by Aim2 [sequence similarity: PMID 26197926]
   input: Pycard [PMID 26197926]
   occurs in: cytoplasm [PMID 19158679]
   part of: AIM2 inflammasome complex assembly [PMID 23567559]
   directly positively regulates (+) step 4 (Aim2 cysteine-type endopeptidase activator activity)

4. cysteine-type endopeptidase activator activity, enabled by Aim2 [sequence similarity: PMID 19158679]
   input: Casp1 [PMID 19158679]
   occurs in: cytoplasm [PMID 19158679]
   part of: AIM2 inflammasome complex assembly [PMID 23567559]
   directly positively regulates (+) step 5 (Casp1 cysteine-type endopeptidase activity)

5. cysteine-type endopeptidase activity, enabled by Casp1 [direct assay: PMID 32109412]
   input: Casp1 [PMID 32109412]
   occurs in: cytoplasm [PMID 21147462]
   part of: protein maturation (part of AIM2 inflammasome complex assembly) [PMID 32109412]
   directly positively regulates (+) step 6 (Casp1 cysteine-type endopeptidase activity)

6. cysteine-type endopeptidase activity, enabled by Casp1 [direct assay: PMID 32109412]
   input: Gsdmd [PMID 32109412]
   occurs in: cytoplasm [PMID 21147462]
   part of: protein maturation (part of positive regulation of inflammatory response) [PMID 32109412]
   directly positively regulates (+) step 7 (Gsdmd phosphatidylinositol-4,5-bisphosphate binding)

7. phosphatidylinositol-4,5-bisphosphate binding, enabled by Gsdmd [direct assay: PMID 27383986]
   occurs in: plasma membrane [PMID 27383986]
   part of: positive regulation of inflammatory response (part of pyroptotic inflammatory response) [PMID 27383986]
   directly positively regulates (+) step 8 (Gsdmd wide pore channel activity)

8. wide pore channel activity, enabled by Gsdmd [direct assay: PMID 27383986]
   occurs in: plasma membrane [PMID 27383986]
   part of: positive regulation of inflammatory response (part of pyroptotic inflammatory response) [PMID 27383986]

Gene products: Aim2, Casp1, Gsdmd, Pycard

Model: The AIM2 inflammasome (Mouse)